Organism: Homo sapiens
Source: DisGeNet, disease

Members (2):
1. COL2A1, VCAN

Category: Hyaloideoretinal degeneration of Wagner